MNXR120987: reaction in the MetaNetX namespace

Reaction: N-(2,6-diethylphenyl)-2-chloroacetamide (MNXM128427) + H2O (WATER) = chloroacetate (MNXM1468) + H(+) (MNXM1) + 2,6-Diethylaniline (MNXM34607)
Mass and charge balanced.
Compounds:
- N-(2,6-diethylphenyl)-2-chloroacetamide (MNXM128427; chebi:136492), C12H16ClNO, charge 0, SMILES CCC1=CC=CC(CC)=C1NC(=O)CCl
- H2O (WATER; mnx:WATER), H2O, charge 0, SMILES [H]O[H]
- chloroacetate (MNXM1468; chebi:23123), C2H2ClO2, charge -1, SMILES O=C([O-])CCl
- H(+) (MNXM1; mnx:PROTON), H, charge 1, SMILES [H+]
- 2,6-Diethylaniline (MNXM34607; keggC:C11001), C10H15N, charge 0, SMILES CCC1=CC=CC(CC)=C1N
EC numbers: 3.5.1

The same reaction in each source database:
- MetaCyc RXN-17540: 2-chloro-N-(2,6-diethylphenyl)acetamide + H2O => 2,6-diethylaniline + 2-chloroacetate + H+
- ModelSEED rxn47886: H2O + 2-chloro-N-(2,6-diethylphenyl)acetamide = H+ + Chloroacetic acid + DEA
